Curated chemical-gene interactions, Comparative Toxicogenomics Database
Organism: Rattus norvegicus

Interactions in context:
- the compound inhibits the reaction [Cyclosporine results in increased expression of BAX mRNA] (PMID 33710703)
- the compound inhibits the reaction [Cyclosporine results in increased expression of BAX protein] (PMID 33710703)
- the compound inhibits the reaction [Cyclosporine results in increased expression of CASP3 mRNA] (PMID 33710703)
- the compound inhibits the reaction [Cyclosporine results in increased expression of CASP3 protein] (PMID 33710703)
- the compound inhibits the reaction [Cyclosporine results in increased activity of GPT protein] (PMID 33710703)
- the compound inhibits the reaction [Cyclosporine results in decreased activity of GSR protein] (PMID 33710703)
- the compound inhibits the reaction [Cyclosporine results in decreased expression of HMOX1 mRNA] (PMID 33710703)
- the compound inhibits the reaction [Cyclosporine results in increased expression of IL1B protein] (PMID 33710703)
- the compound inhibits the reaction [Cyclosporine results in decreased expression of IL2 protein] (PMID 33710703)
- the compound inhibits the reaction [Cyclosporine results in increased expression of IL6 protein] (PMID 33710703)
- the compound inhibits the reaction [Cyclosporine results in decreased expression of NFE2L2 protein] (PMID 33710703)
- the compound inhibits the reaction [Cyclosporine results in decreased expression of NFKBIA mRNA] (PMID 33710703)
- the compound inhibits the reaction [lipopolysaccharide, Escherichia coli O111 B4 results in increased expression of NOS2 mRNA] (PMID 21473879)
- the compound inhibits the reaction [lipopolysaccharide, Escherichia coli O111 B4 results in increased expression of TGFB1 mRNA] (PMID 21473879)
- the compound inhibits the reaction [lipopolysaccharide, Escherichia coli O111 B4 results in increased expression of TNF mRNA] (PMID 21473879)

Effects on cell and tissue processes:
- the compound results in increased activation of cysteine-type endopeptidase activity involved in apoptotic process, in Hepatocytes, Cells, Cultured (PMID 29655783)
- the compound results in decreased ATP biosynthetic process, in Hepatocytes, Cells, Cultured (PMID 29655783)
- the compound inhibits the reaction [Cyclosporine results in increased collagen fibril organization], in Liver (PMID 33710703)
- the compound inhibits the reaction [[Cyclosporine affects glutathione metabolic process] which results in decreased abundance of Glutathione], in Liver (PMID 33710703)
- the compound inhibits the reaction [Cyclosporine results in decreased glutathione peroxidase activity], in Liver (PMID 33710703)
- the compound inhibits the reaction [Cyclosporine results in decreased glutathione transferase activity], in Liver (PMID 33710703)
- the compound inhibits the reaction [Cyclosporine results in increased inflammatory response], in Liver (PMID 33710703)
- the compound inhibits the reaction [Cyclosporine results in increased L-aspartate:2-oxoglutarate aminotransferase activity], in Serum (PMID 33710703)
- the compound inhibits the reaction [[Cyclosporine affects lipid catabolic process] which results in increased abundance of Malondialdehyde], in Liver (PMID 33710703)
- the compound inhibits the reaction [Cyclosporine results in increased necrotic cell death], in Liver (PMID 33710703)
- the compound inhibits the reaction [Cyclosporine results in increased protein-glutamine gamma-glutamyltransferase activity], in Serum (PMID 33710703)
- the compound inhibits the reaction [Cyclosporine results in decreased superoxide dismutase activity], in Liver (PMID 33710703)

Compound: nilotinib (MeSH C498826)
